SynGO synapse annotation of Rps5
Organism: Mus musculus
Type: Gene Ontology causal activity model
Rationale: 18/5/2018 Pim rule: NAS_CPLX_1 rationale: Ribosomes are present in the axonal compartment (Fig.1, RL22 used as marker protein using the RiboTag mouse line; electron and fluorescence microscopy) and protein translation is shown to occur in this compartment (PMID:27321671). RS5 is a generally accepted constituent of the ribosome. No functions of RS5 are known independent from the ribosomal complex. Inference to term "translation (GO:0006412)" occurs_in "presynapse (GO:0098793)" is trivial. C_ref CC: SynGO ID #1681 ("presynaptic ribosome") P_inf CC: SynGO ID #3214 P_inf CC additional: - Biesemann et al.(2014), PMID:24413018, TableS1, prep:synapse - Bayes et al.(2012), PMID:23071613, TableS1, prep:psd - Distler et al.(2014), PMID:25211037, Table S1, prep:synapse Complex membership: RS5 protein is a fixed member of the 40S ribosomal subunit complex. - Shown in crystal structure (PMID:28138070, see Fig.1, name: us7) - GO annotations to "structural constituent of ribosome (GO:0003735)" (ISO and IEA). Experimental description: "In-depth protein profiling of the postsynaptic density from mouse hippocampus using data-independent acquisition proteomics."

Annotated activities:
1. activity of Rps5 [author statement without traceable support: PMID 25211037]
   part of: translation at presynapse [PMID 25211037]

Gene products: Rps5